Ligand: Cd79a
Organism: Mus musculus
Protein name: B-cell antigen receptor complex-associated protein alpha chain

Receptors in cell-cell communication lists:
1. Btla (B- and T-lymphocyte attenuator): listed by Baccin 2020; most lists have ligand and receptor the other way round; membrane ligand; curators' verdict: incorrect